Diethylnitrosamine (part 16 of 18)
Rattus norvegicus, Comparative Toxicogenomics Database, MeSH D004052

- chrysin inhibits the reaction [Diethylnitrosamine results in decreased expression of TP53 mRNA] (PMID 21167192)
- cobaltous chloride promotes the reaction [Diethylnitrosamine results in increased expression of TP53 protein] (PMID 11751435)
- [Diethylnitrosamine co-treated with 2-Acetylaminofluorene] affects the expression of and affects the localization of TP53 protein (PMID 11003613)
- [Diethylnitrosamine co-treated with 2-Acetylaminofluorene] affects the expression of TP53 protein (PMID 11915028)
- [Diethylnitrosamine co-treated with 2-Acetylaminofluorene] results in decreased expression of TP53 mRNA (PMID 14633663)
- [Diethylnitrosamine co-treated with 2-Acetylaminofluorene] results in increased expression of TP53 protein (PMID 23665045)
- [Diethylnitrosamine co-treated with chrysin] results in increased expression of TP53 protein (PMID 21167192)
- [Diethylnitrosamine co-treated with Clofibric Acid] affects the expression of TP53 mRNA (PMID 17602206)
- [Diethylnitrosamine co-treated with kojic acid co-treated with Diethylnitrosamine] results in decreased expression of TP53 mRNA (PMID 18544905)
- Diethylnitrosamine results in increased expression of and results in increased phosphorylation of TP53 protein (PMID 15459018)
- Diosmin inhibits the reaction [[Diethylnitrosamine co-treated with 2-Acetylaminofluorene] results in increased expression of TP53 protein] (PMID 23665045)
- [ferric nitrilotriacetate co-treated with Diethylnitrosamine] results in increased expression of TP53 mRNA (PMID 21907755)
- [ferric nitrilotriacetate co-treated with Diethylnitrosamine] results in increased expression of TP53 protein (PMID 21907755)
- geraniol inhibits the reaction [[ferric nitrilotriacetate co-treated with Diethylnitrosamine] results in increased expression of TP53 mRNA] (PMID 21907755)
- geraniol inhibits the reaction [[ferric nitrilotriacetate co-treated with Diethylnitrosamine] results in increased expression of TP53 protein] (PMID 21907755)
- lanreotide inhibits the reaction [Diethylnitrosamine results in increased expression of TP53 mRNA] (PMID 19874807)
- myrtenal inhibits the reaction [[Phenobarbital co-treated with Diethylnitrosamine] results in decreased expression of TP53 mRNA] (PMID 22436021)
- myrtenal inhibits the reaction [[Phenobarbital co-treated with Diethylnitrosamine] results in decreased expression of TP53 protein] (PMID 22436021)
- neferine inhibits the reaction [Diethylnitrosamine results in decreased expression of TP53 mRNA] (PMID 30423403)
- [Phenobarbital co-treated with Diethylnitrosamine] results in decreased expression of TP53 mRNA (PMID 22436021)
- [Phenobarbital co-treated with Diethylnitrosamine] results in decreased expression of TP53 protein (PMID 22436021)
- Phenobarbital promotes the reaction [Diethylnitrosamine results in increased expression of TP53 protein] (PMID 11751435)
- Plant Extracts inhibits the reaction [Diethylnitrosamine results in increased expression of TP53 protein] (PMID 18367157)
- Tetrachlorodibenzodioxin inhibits the reaction [Diethylnitrosamine results in increased expression of and results in increased phosphorylation of TP53 protein] (PMID 15459018)
- Wortmannin inhibits the reaction [Diethylnitrosamine results in increased expression of TP53 protein] (PMID 11751435)
- Wortmannin inhibits the reaction [Diethylnitrosamine results in increased phosphorylation of TP53 protein] (PMID 11751435)
- [Diethylnitrosamine co-treated with Thioacetamide] results in increased expression of TPM3 mRNA (PMID 28943392)
- [Diethylnitrosamine co-treated with beta-Naphthoflavone] results in increased expression of TRADD protein (PMID 21295105)
- [Diethylnitrosamine co-treated with kojic acid co-treated with Diethylnitrosamine] results in decreased expression of TRADD mRNA (PMID 18544905)
- [Diethylnitrosamine co-treated with kojic acid] results in decreased expression of TRADD mRNA (PMID 18544905)
- isoquercitrin inhibits the reaction [[Diethylnitrosamine co-treated with beta-Naphthoflavone] results in increased expression of TRADD protein] (PMID 21295105)
- [Diethylnitrosamine co-treated with Clofibric Acid] affects the expression of TRAP1 mRNA (PMID 17602206)
- [Diethylnitrosamine co-treated with Thioacetamide] results in increased expression of TREM2 mRNA (PMID 28943392)
- [indole-3-carbinol co-treated with Diethylnitrosamine co-treated with Acetylcysteine] results in decreased expression of TRIB1 mRNA (PMID 22129741)
- [indole-3-carbinol co-treated with Diethylnitrosamine] results in increased expression of TRIB3 mRNA (PMID 22129741)
- [Diethylnitrosamine co-treated with caffeic acid phenethyl ester] results in increased expression of TRIM17 mRNA (PMID 20360939)
- [Diethylnitrosamine co-treated with Clofibric Acid] affects the expression of TRIM2 mRNA (PMID 17602206)
- [Diethylnitrosamine co-treated with Clofibric Acid] affects the expression of TRIM32 mRNA (PMID 17602206)
- [indole-3-carbinol co-treated with Diethylnitrosamine] results in increased expression of TRIM80 mRNA (PMID 22129741)
- [indole-3-carbinol co-treated with Diethylnitrosamine co-treated with Acetylcysteine] results in decreased expression of TROAP mRNA (PMID 22129741)
- [2-Acetylaminofluorene co-treated with Diethylnitrosamine] results in decreased expression of TRP53INP1 mRNA (PMID 16158176)
- [Diethylnitrosamine co-treated with 2-Acetylaminofluorene] results in decreased expression of TRP53INP1 mRNA (PMID 14656948)
- [indole-3-carbinol co-treated with Diethylnitrosamine co-treated with Acetylcysteine] results in decreased expression of TRPC7 mRNA (PMID 22129741)
- [2-Acetylaminofluorene co-treated with Diethylnitrosamine] results in increased expression of TRPM2 mRNA (PMID 16158176)
- [Diethylnitrosamine co-treated with Clofibric Acid] affects the expression of TRPM4 mRNA (PMID 17602206)
- [Diethylnitrosamine co-treated with beta-Naphthoflavone] results in increased expression of TRPV5 mRNA (PMID 18164116)
- [Clofibric Acid co-treated with Diethylnitrosamine] results in decreased expression of TSC22D1 mRNA (PMID 15833021)
- [Diethylnitrosamine co-treated with beta-Naphthoflavone] results in increased expression of TSKU mRNA (PMID 18164116)
- [indole-3-carbinol co-treated with Diethylnitrosamine] results in increased expression of TSKU mRNA (PMID 22129741)
- [Diethylnitrosamine co-treated with Clofibric Acid] affects the expression of TSPAN12 mRNA (PMID 17602206)
- [Diethylnitrosamine co-treated with Thioacetamide] results in increased expression of TSPO mRNA (PMID 28943392)
- [Diethylnitrosamine co-treated with beta-Naphthoflavone] results in increased expression of TSX mRNA (PMID 18164116)
- [Diethylnitrosamine co-treated with Thioacetamide] results in decreased expression of TTC36 mRNA (PMID 28943392)
- [indole-3-carbinol co-treated with Diethylnitrosamine co-treated with Acetylcysteine] results in decreased expression of TTC7B mRNA (PMID 22129741)
- [indole-3-carbinol co-treated with Diethylnitrosamine co-treated with Acetylcysteine] results in decreased expression of TTC9B mRNA (PMID 22129741)
- [indole-3-carbinol co-treated with Diethylnitrosamine] results in increased expression of TTL mRNA (PMID 22129741)
- [Diethylnitrosamine co-treated with caffeic acid phenethyl ester] results in decreased expression of TTN mRNA (PMID 20360939)
- [indole-3-carbinol co-treated with Diethylnitrosamine] results in increased expression of TUBA3B mRNA (PMID 22129741)
- [Diethylnitrosamine co-treated with Thioacetamide] results in increased expression of TUBB2C mRNA (PMID 28943392)
- [Diethylnitrosamine co-treated with Thioacetamide] results in increased expression of TUBB5 mRNA (PMID 28943392)
- [Diethylnitrosamine co-treated with beta-Naphthoflavone] results in increased expression of TUBB6 mRNA (PMID 18164116)
- [Diethylnitrosamine co-treated with Thioacetamide] results in increased expression of TUBB6 mRNA (PMID 28943392)
- [indole-3-carbinol co-treated with Diethylnitrosamine] results in increased expression of TUBB6 mRNA (PMID 22129741)
- [Diethylnitrosamine co-treated with Clofibric Acid] affects the expression of TUFM mRNA (PMID 17602206)
- [Diethylnitrosamine co-treated with Thioacetamide] results in increased expression of TUSC3 mRNA (PMID 28943392)
- [Diethylnitrosamine co-treated with Clofibric Acid] affects the expression of TXN1 mRNA (PMID 17602206)
- [Diethylnitrosamine co-treated with Thioacetamide co-treated with Thioctic Acid] results in increased expression of TXN1 mRNA (PMID 23830814)
- [Diethylnitrosamine co-treated with Thioacetamide] results in increased expression of TXN1 mRNA (PMID 23830814)
- [indole-3-carbinol co-treated with Diethylnitrosamine co-treated with Acetylcysteine] results in decreased expression of TXNDC8 mRNA (PMID 22129741)
- [Diethylnitrosamine co-treated with caffeic acid phenethyl ester] results in decreased expression of TXNL1 mRNA (PMID 20360939)
- [Diethylnitrosamine co-treated with Thioacetamide] results in increased expression of TXNRD1 mRNA (PMID 28943392)
- [Diethylnitrosamine co-treated with Thioacetamide] results in decreased expression of TYMP mRNA (PMID 28943392)
- [Diethylnitrosamine co-treated with beta-Naphthoflavone] results in increased expression of TYMS mRNA (PMID 18164116)
- [Diethylnitrosamine co-treated with beta-Naphthoflavone] results in increased expression of TYRO3 mRNA (PMID 18164116)
- [Diethylnitrosamine co-treated with Thioacetamide] results in increased expression of TYROBP mRNA (PMID 28943392)
- [Diethylnitrosamine co-treated with beta-Naphthoflavone] results in decreased expression of UBAC1 mRNA (PMID 18164116)
- [Diethylnitrosamine co-treated with beta-Naphthoflavone] results in increased expression of UBAP1 mRNA (PMID 18164116)
- [Diethylnitrosamine co-treated with beta-Naphthoflavone] results in increased expression of UBD mRNA (PMID 18164116)
- [indole-3-carbinol co-treated with Diethylnitrosamine] results in increased expression of UBE2C mRNA (PMID 22129741)
- [Diethylnitrosamine co-treated with beta-Naphthoflavone] results in decreased expression of UBE2E2 protein (PMID 27914986)
- [Diethylnitrosamine co-treated with Fenbendazole] results in decreased expression of UBE2E2 protein (PMID 27914986)
- [Diethylnitrosamine co-treated with Phenobarbital] results in decreased expression of UBE2E2 protein (PMID 27914986)
- [Diethylnitrosamine co-treated with Piperonyl Butoxide] results in decreased expression of UBE2E2 protein (PMID 27914986)
- [Diethylnitrosamine co-treated with Thioacetamide] results in decreased expression of UBE2E2 protein (PMID 27914986)
- [Diethylnitrosamine co-treated with Clofibric Acid] affects the expression of UBL3 mRNA (PMID 17602206)
- [Diethylnitrosamine co-treated with Thioacetamide] results in increased expression of UGDH mRNA (PMID 28943392)
- [Phenobarbital co-treated with Diethylnitrosamine] results in increased expression of UGP2 protein (PMID 20935162)
- [Mastic Resin co-treated with Diethylnitrosamine] results in increased expression of UGT1A1 mRNA (PMID 18977376)
- [indole-3-carbinol co-treated with Diethylnitrosamine] results in increased expression of UGT1A2 mRNA (PMID 22129741)
- [indole-3-carbinol co-treated with Diethylnitrosamine] results in increased expression of UGT1A3 mRNA (PMID 22129741)
- Acetylcysteine inhibits the reaction [[indole-3-carbinol co-treated with Diethylnitrosamine] results in increased expression of UGT1A6 mRNA] (PMID 22129741)
- allyl sulfide inhibits the reaction [Diethylnitrosamine results in decreased expression of UGT1A6 mRNA] (PMID 23494807)
- allyl sulfide inhibits the reaction [Diethylnitrosamine results in decreased expression of UGT1A6 protein] (PMID 23494807)
- [Diethylnitrosamine co-treated with beta-Naphthoflavone] results in increased expression of UGT1A6 mRNA (PMID 18164116)
- [Diethylnitrosamine co-treated with kojic acid co-treated with Diethylnitrosamine] results in decreased expression of UGT1A6 mRNA (PMID 18544905)
- [ethofenprox co-treated with Diethylnitrosamine] results in increased expression of UGT1A6 mRNA (PMID 22467020)
- [Fenofibrate co-treated with Diethylnitrosamine] results in increased expression of UGT1A6 mRNA (PMID 18253720, 18775883)
- [indole-3-carbinol co-treated with Diethylnitrosamine] results in increased expression of UGT1A6 mRNA (PMID 22129741)
- [Omeprazole co-treated with Diethylnitrosamine] results in increased expression of UGT1A6 mRNA (PMID 22687989)
- [indole-3-carbinol co-treated with Diethylnitrosamine] results in increased expression of UGT1A7C mRNA (PMID 22129741)
- [indole-3-carbinol co-treated with Diethylnitrosamine] results in increased expression of UGT1A8 mRNA (PMID 22129741)
- [Diethylnitrosamine co-treated with Clofibric Acid] affects the expression of UGT2A1 mRNA (PMID 17602206)
- [indole-3-carbinol co-treated with Diethylnitrosamine] results in increased expression of UGT2A3 mRNA (PMID 22129741)
- [Diethylnitrosamine co-treated with Clofibric Acid] affects the expression of UGT2B1 mRNA (PMID 17602206)
- [Diethylnitrosamine co-treated with Piperonyl Butoxide] results in increased expression of UGT2B17 mRNA (PMID 18648771)
- [indole-3-carbinol co-treated with Diethylnitrosamine] results in increased expression of UGT2B17 mRNA (PMID 22129741)
- [indole-3-carbinol co-treated with Diethylnitrosamine] results in increased expression of UGT2B34 mRNA (PMID 22129741)
- [Diethylnitrosamine co-treated with Thioacetamide] results in increased expression of UGT2B7 mRNA (PMID 28943392)
- [indole-3-carbinol co-treated with Diethylnitrosamine co-treated with Acetylcysteine] results in decreased expression of UHRF1 mRNA (PMID 22129741)
- [Diethylnitrosamine co-treated with Clofibric Acid] affects the expression of UMPS mRNA (PMID 17602206)
- [indole-3-carbinol co-treated with Diethylnitrosamine] results in increased expression of UNC45B mRNA (PMID 22129741)
- [Diethylnitrosamine co-treated with Thioacetamide] results in decreased expression of UOX mRNA (PMID 28943392)
- [Diethylnitrosamine co-treated with Thioacetamide] results in decreased expression of UPB1 mRNA (PMID 28943392)
- [indole-3-carbinol co-treated with Diethylnitrosamine] results in increased expression of UPRT mRNA (PMID 22129741)
- [Diethylnitrosamine co-treated with Clofibric Acid] affects the expression of UQCRFS1 mRNA (PMID 17602206)
- [Diethylnitrosamine co-treated with Clofibric Acid] affects the expression of USP18 mRNA (PMID 17602206)
- [Diethylnitrosamine co-treated with Clofibric Acid] affects the expression of UST4R mRNA (PMID 17602206)
- [Diethylnitrosamine co-treated with Clofibric Acid] affects the expression of UST5R mRNA (PMID 17602206)
- [Diethylnitrosamine co-treated with Thioacetamide] results in decreased expression of UST5R mRNA (PMID 28943392)
- [Diethylnitrosamine co-treated with Clofibric Acid] affects the expression of UTP4 mRNA (PMID 17602206)
- [Diethylnitrosamine co-treated with beta-Naphthoflavone] results in increased expression of UTRN mRNA (PMID 18164116)
- [Diethylnitrosamine co-treated with caffeic acid phenethyl ester] results in decreased expression of VAMP8 mRNA (PMID 20360939)
- [Diethylnitrosamine co-treated with Phenobarbital] results in decreased expression of VAMP8 mRNA (PMID 25374375)
- [Diethylnitrosamine co-treated with Phenobarbital] results in increased methylation of VAMP8 promoter (PMID 25374375)
- [indole-3-carbinol co-treated with Diethylnitrosamine] results in increased expression of VAV2 mRNA (PMID 22129741)
- [Diethylnitrosamine co-treated with Clofibric Acid] affects the expression of VCAM1 mRNA (PMID 17602206)
- [Diethylnitrosamine co-treated with caffeic acid phenethyl ester] results in decreased expression of VCPIP1 mRNA (PMID 20360939)
- [Diethylnitrosamine co-treated with Clofibric Acid] affects the expression of VDAC1 mRNA (PMID 17602206)
- 1,2,4-triazole analog inhibits the reaction [[Diethylnitrosamine co-treated with Carbon Tetrachloride] results in increased expression of VEGFA protein] (PMID 28693887)
- Curcumin inhibits the reaction [Diethylnitrosamine results in increased expression of VEGFA mRNA] (PMID 37858842)
- Dahuang Zhechong pill inhibits the reaction [Diethylnitrosamine results in increased expression of VEGFA protein] (PMID 36731809)
- [Diethylnitrosamine co-treated with Carbon Tetrachloride] results in increased expression of VEGFA protein (PMID 28693887)
- [Diethylnitrosamine co-treated with N-nitrosomorpholine] results in increased expression of VEGFA mRNA (PMID 19383236)
- [Diethylnitrosamine co-treated with N-nitrosomorpholine] results in increased expression of VEGFA protein (PMID 19383236)
- [Diethylnitrosamine co-treated with Phenobarbital] results in increased expression of VEGFA protein (PMID 28414157)
- [Mastic Resin co-treated with Diethylnitrosamine] results in decreased expression of VEGFA mRNA (PMID 18977376)
- myrrh resin analog inhibits the reaction [[Diethylnitrosamine co-treated with Phenobarbital] results in increased expression of VEGFA protein] (PMID 28414157)
- neferine inhibits the reaction [Diethylnitrosamine results in increased expression of VEGFA mRNA] (PMID 30423403)
- neferine inhibits the reaction [Diethylnitrosamine results in increased expression of VEGFA protein] (PMID 30423403)
- Plant Extracts inhibits the reaction [[Diethylnitrosamine co-treated with Phenobarbital] results in increased expression of VEGFA protein] (PMID 28414157)
- Plant Extracts inhibits the reaction [Diethylnitrosamine results in increased expression of VEGFA mRNA] (PMID 17034775)
- Plant Extracts inhibits the reaction [Diethylnitrosamine results in increased expression of VEGFA protein] (PMID 17034775)
- Sorafenib inhibits the reaction [Diethylnitrosamine results in increased expression of VEGFA protein] (PMID 36731809)
- turmeric extract inhibits the reaction [Diethylnitrosamine results in increased expression of VEGFA mRNA] (PMID 37858842)
- [indole-3-carbinol co-treated with Diethylnitrosamine co-treated with Acetylcysteine] results in decreased expression of VEGFB mRNA (PMID 22129741)
- [Mastic Resin co-treated with Diethylnitrosamine] results in decreased expression of VEGFB mRNA (PMID 18977376)
- [Diethylnitrosamine co-treated with beta-Naphthoflavone] results in increased expression of VEPH1 mRNA (PMID 18164116)
- [Diethylnitrosamine co-treated with beta-Naphthoflavone] results in increased expression of VIM mRNA (PMID 18164116)
- [Diethylnitrosamine co-treated with Thioacetamide] results in increased expression of VIM mRNA (PMID 28943392)
- [Phenobarbital co-treated with Diethylnitrosamine] results in increased expression of VIM protein (PMID 20935162)
- [Diethylnitrosamine co-treated with Clofibric Acid] affects the expression of VKORC1 mRNA (PMID 17602206)
- Acetylcysteine inhibits the reaction [[indole-3-carbinol co-treated with Diethylnitrosamine] results in increased expression of VMO1 mRNA] (PMID 22129741)
- [indole-3-carbinol co-treated with Diethylnitrosamine co-treated with Acetylcysteine] results in decreased expression of VMO1 mRNA (PMID 22129741)
- [indole-3-carbinol co-treated with Diethylnitrosamine] results in increased expression of VMO1 mRNA (PMID 22129741)
- [Diethylnitrosamine co-treated with beta-Naphthoflavone] results in increased expression of VNN1 mRNA (PMID 18164116)
- [indole-3-carbinol co-treated with Diethylnitrosamine co-treated with Acetylcysteine] results in increased expression of VNN1 mRNA (PMID 22129741)
- [indole-3-carbinol co-treated with Diethylnitrosamine] results in increased expression of VNN1 mRNA (PMID 22129741)
- [Diethylnitrosamine co-treated with Clofibric Acid] affects the expression of VRK3 mRNA (PMID 17602206)
- [Diethylnitrosamine co-treated with caffeic acid phenethyl ester] results in decreased expression of VTN mRNA (PMID 20360939)
- [Diethylnitrosamine co-treated with beta-Naphthoflavone] results in increased expression of VWF mRNA (PMID 18164116)
- [Diethylnitrosamine co-treated with caffeic acid phenethyl ester] results in decreased expression of VWF mRNA (PMID 20360939)
- [Diethylnitrosamine co-treated with Clofibric Acid] affects the expression of WDR21 mRNA (PMID 17602206)
- [Diethylnitrosamine co-treated with Phenobarbital] results in increased expression of WDR37 mRNA (PMID 25374375)
- [Diethylnitrosamine co-treated with Phenobarbital] results in increased methylation of WDR37 promoter (PMID 25374375)
- [Diethylnitrosamine co-treated with Clofibric Acid] affects the expression of WDR46 mRNA (PMID 17602206)
- [Diethylnitrosamine co-treated with Clofibric Acid] affects the expression of WDR5 mRNA (PMID 17602206)
- [Diethylnitrosamine co-treated with Clofibric Acid] affects the expression of WDR6 mRNA (PMID 17602206)
- [indole-3-carbinol co-treated with Diethylnitrosamine] results in increased expression of WFDC6A mRNA (PMID 22129741)
- [Diethylnitrosamine co-treated with Clofibric Acid] affects the expression of WIPF1 mRNA (PMID 17602206)
- [Diethylnitrosamine co-treated with beta-Naphthoflavone] results in increased expression of WNK4 mRNA (PMID 18164116)
- [Diethylnitrosamine co-treated with beta-Naphthoflavone] results in increased expression of WNT2B mRNA (PMID 18164116)
- 5,7-dimethoxyflavone inhibits the reaction [Diethylnitrosamine results in increased expression of WNT3A protein] (PMID 21554863)
- [Diethylnitrosamine co-treated with caffeic acid phenethyl ester] results in decreased expression of WRNIP1 mRNA (PMID 20360939)
- [Diethylnitrosamine co-treated with beta-Naphthoflavone] results in decreased expression of WSB1 mRNA (PMID 18164116)
- [indole-3-carbinol co-treated with Diethylnitrosamine] results in increased expression of WWC2 mRNA (PMID 22129741)
- [Diethylnitrosamine co-treated with beta-Naphthoflavone] results in increased expression of XBP1 mRNA (PMID 18164116)
- [Diethylnitrosamine co-treated with Clofibric Acid] affects the expression of XDH mRNA (PMID 17602206)
- Curcumin inhibits the reaction [Diethylnitrosamine results in increased expression of XIAP mRNA] (PMID 37858842)
- turmeric extract inhibits the reaction [Diethylnitrosamine results in increased expression of XIAP mRNA] (PMID 37858842)
- [Diethylnitrosamine co-treated with Clofibric Acid] affects the expression of XLKD1 mRNA (PMID 17602206)
- [Diethylnitrosamine co-treated with beta-Naphthoflavone] results in decreased expression of XPNPEP2 mRNA (PMID 18164116)
- [Diethylnitrosamine co-treated with caffeic acid phenethyl ester] results in decreased expression of XRCC5 mRNA (PMID 20360939)
- [Diethylnitrosamine co-treated with Clofibric Acid] affects the expression of XRCC5 mRNA (PMID 17602206)
- [Fenofibrate co-treated with Diethylnitrosamine] results in increased expression of XRCC5 mRNA (PMID 18253720, 18775883)
- [Diethylnitrosamine co-treated with Clofibric Acid] affects the expression of XYLT2 mRNA (PMID 17602206)
- [Diethylnitrosamine co-treated with caffeic acid phenethyl ester] results in decreased expression of YBX3 mRNA (PMID 20360939)
- [Diethylnitrosamine co-treated with Clofibric Acid] affects the expression of YEATS4 mRNA (PMID 17602206)
- [Diethylnitrosamine co-treated with Clofibric Acid] affects the expression of YWHAG mRNA (PMID 17602206)
- caffeic acid phenethyl ester inhibits the reaction [Diethylnitrosamine results in decreased expression of YY1 mRNA] (PMID 20360939)
- [Diethylnitrosamine co-treated with beta-Naphthoflavone] results in increased expression of ZBTB16 mRNA (PMID 18164116)
- [indole-3-carbinol co-treated with Diethylnitrosamine co-treated with Acetylcysteine] results in decreased expression of ZBTB16 mRNA (PMID 22129741)
- [indole-3-carbinol co-treated with Diethylnitrosamine] results in increased expression of ZC3H3 mRNA (PMID 22129741)
- [Diethylnitrosamine co-treated with beta-Naphthoflavone] results in increased expression of ZC3HAV1 mRNA (PMID 18164116)
- [indole-3-carbinol co-treated with Diethylnitrosamine co-treated with Acetylcysteine] results in decreased expression of ZDHHC19 mRNA (PMID 22129741)
- [Diethylnitrosamine co-treated with beta-Naphthoflavone] results in increased expression of ZDHHC2 mRNA (PMID 18164116)
- [Diethylnitrosamine co-treated with Thioacetamide] results in increased expression of ZDHHC2 mRNA (PMID 28943392)
- [indole-3-carbinol co-treated with Diethylnitrosamine] results in increased expression of ZDHHC2 mRNA (PMID 22129741)
- [indole-3-carbinol co-treated with Diethylnitrosamine co-treated with Acetylcysteine] results in decreased expression of ZFHX4 mRNA (PMID 22129741)
- [Diethylnitrosamine co-treated with caffeic acid phenethyl ester] results in decreased expression of ZFP180 mRNA (PMID 20360939)
- caffeic acid phenethyl ester inhibits the reaction [Diethylnitrosamine results in increased expression of ZFP37 mRNA] (PMID 20360939)
- [Diethylnitrosamine co-treated with caffeic acid phenethyl ester] results in decreased expression of ZFP384 mRNA (PMID 20360939)
- [indole-3-carbinol co-treated with Diethylnitrosamine co-treated with Acetylcysteine] results in decreased expression of ZFP395 mRNA (PMID 22129741)
- [Diethylnitrosamine co-treated with caffeic acid phenethyl ester] results in decreased expression of ZHX1 mRNA (PMID 20360939)
- [Diethylnitrosamine co-treated with Phenobarbital] results in decreased expression of ZMAT2 mRNA (PMID 25374375)
- [Diethylnitrosamine co-treated with Phenobarbital] results in increased methylation of ZMAT2 promoter (PMID 25374375)
- [Diethylnitrosamine co-treated with Phenobarbital] results in increased expression of ZMIZ2 mRNA (PMID 25374375)
- [Diethylnitrosamine co-treated with Phenobarbital] results in increased methylation of ZMIZ2 promoter (PMID 25374375)
- [Diethylnitrosamine co-treated with Clofibric Acid] affects the expression of ZMYND11 mRNA (PMID 17602206)
- [indole-3-carbinol co-treated with Diethylnitrosamine] results in increased expression of ZMYND12 mRNA (PMID 22129741)
- [Diethylnitrosamine co-treated with beta-Naphthoflavone] results in increased expression of ZNF354A mRNA (PMID 18164116)
- [Diethylnitrosamine co-treated with caffeic acid phenethyl ester] results in decreased expression of ZNF394 mRNA (PMID 20360939)
- [indole-3-carbinol co-treated with Diethylnitrosamine] results in increased expression of ZWINT mRNA (PMID 22129741)

Effects on cell and tissue processes:
- [Diethylnitrosamine co-treated with Carbon Tetrachloride] results in increased alkaline phosphatase activity, in Serum (PMID 29923357)
- [Diethylnitrosamine co-treated with Phenobarbital] results in increased alkaline phosphatase activity, in Serum (PMID 28414157)
- Diethylnitrosamine promotes the reaction [[Sodium Fluoride results in increased abundance of Fluorides] which results in increased alkaline phosphatase activity], in Serum (PMID 30920066)
- Diethylnitrosamine results in increased alkaline phosphatase activity, in Serum (PMID 30779474, 30920066, 38367245)
- Hesperidin inhibits the reaction [Diethylnitrosamine results in increased alkaline phosphatase activity], in Serum (PMID 30779474)
- [Methionine co-treated with Sorafenib] inhibits the reaction [Diethylnitrosamine results in increased alkaline phosphatase activity], in Serum (PMID 38367245)
- myrrh resin analog inhibits the reaction [[Diethylnitrosamine co-treated with Phenobarbital] results in increased alkaline phosphatase activity], in Serum (PMID 28414157)
- Plant Extracts inhibits the reaction [[Diethylnitrosamine co-treated with Carbon Tetrachloride] results in increased alkaline phosphatase activity], in Serum (PMID 29923357)
- Plant Extracts inhibits the reaction [[Diethylnitrosamine co-treated with Phenobarbital] results in increased alkaline phosphatase activity], in Serum (PMID 28414157)
- Silymarin inhibits the reaction [[Diethylnitrosamine co-treated with Carbon Tetrachloride] results in increased alkaline phosphatase activity], in Serum (PMID 29923357)
- thymoquinone inhibits the reaction [[Diethylnitrosamine co-treated with Carbon Tetrachloride] results in increased alkaline phosphatase activity], in Serum (PMID 29923357)
- 1,2,4-triazole analog inhibits the reaction [[Diethylnitrosamine co-treated with Carbon Tetrachloride] results in increased angiogenesis], in Liver (PMID 28693887)
- brucine inhibits the reaction [Diethylnitrosamine results in increased angiogenesis] (PMID 24060683)
- [Diethylnitrosamine co-treated with Carbon Tetrachloride] results in increased angiogenesis, in Liver (PMID 28693887)
- Diethylnitrosamine results in increased angiogenesis (PMID 24060683)
- [Diethylnitrosamine co-treated with brucine] results in increased apoptotic process (PMID 24060683)
- [formylchromone analog co-treated with Diethylnitrosamine] results in increased apoptotic process, in Liver (PMID 24954034)
- Diethylnitrosamine results in decreased ATP hydrolysis activity, in Lung, Membranes (PMID 30423403)
- neferine inhibits the reaction [Diethylnitrosamine results in decreased ATP hydrolysis activity], in Lung, Membranes (PMID 30423403)
- [[Diethylnitrosamine co-treated with Thioacetamide] results in decreased oxidative phosphorylation] which results in increased canonical glycolysis, in Liver, Mitochondria, Liver (PMID 28903497)
- Diethylnitrosamine results in increased cell growth, in Liver (PMID 38367245)
